Simplified pathway diagram for synthesis of Asn-group and Gln-group amino acids and LAs
Regulation of a Chemical Defense against Herbivory Produced by Symbiotic Fungi in Grass Plants. Dong-Xiu Zhang, et al. Plant Physiol. 2009 Jun;150(2):1072-1082. PMC2689992, F7

Simplified pathway diagram for synthesis of Asn-group and Gln-group amino acids and LAs. Translocation of Asn and Gln transports fixed nitrogen from older to younger tissues (). The lolines are derived from the Gln derivative, Pro, and the Asn-derivative, l-homoserine (Hse), probably via conjugation of its derivative, O-acetyl-Hse, to the ring nitrogen atom of Pro (; ). In fungi, O-acetyl-Hse is the precursor of Thr, Ile, and Met, whereas in plants, O-phospho-Hse plays the same role.

Possible Homo sapiens genes, matched automatically to the figure's text: THRB, THRA, SLTM, HSD17B6
